ModelSEED biochemistry: EC 2.A.55

2 reactions.

Mn2+ [outside] + H+ [outside] <=> Mn2+ [inside] + H+ [inside]
  manganese transport in via proton symport, rxn05618; EC 2.A.55.-.-; MetaCyc TRANS-RXN-241; BiGG MNt2, MNt2pp; Rhea 29007, 29008, 29009, 29010; also called Mn2+:proton symport; Transport of a manganese ion; manganese (Mn+2) transport in via proton symport
Mn2+ [outside] + H+ [outside] <=> Mn2+ [inside] + H+ [inside]
  Transport of a manganese ion, rxn08951; EC 2.A.55.-.-; MetaCyc TRANS-RXN-241; BiGG MNt2, MNt2pp; Rhea 29007, 29008, 29009, 29010; also called Mn2+:proton symport; manganese (Mn+2) transport in via proton symport; manganese transport in via proton symport; obsolete duplicate of rxn05618